pimagedine
Rattus, Comparative Toxicogenomics Database, MeSH C004479

Interactions in context:
- [Perindopril co-treated with pimagedine] inhibits the reaction [Streptozocin results in decreased expression of NPHS1 protein] (PMID 14647892)
- [Perindopril co-treated with pimagedine] inhibits the reaction [Streptozocin results in increased expression of TGFB1 protein] (PMID 14647892)
